L-leucine biosynthesis in Acinetobacter baumannii (strain ATCC 17978 / DSM 105126 / CIP 53.77 / LMG 1025 / NCDC KC755 / 5377)

Class: Amino-acid biosynthesis

Sub-pathway: L-leucine from 3-methyl-2-oxobutanoate
Step 2 of 4: 3-isopropylmalate dehydratase large subunit, gene leuC (A1S_0417), UniProt A3M1S8, EC 4.2.1.33
  (2R,3S)-3-isopropylmalate = (2S)-2-isopropylmalate [RHEA:32287]
  Cofactors: [4Fe-4S] cluster
  Evidence for the pathway: by sequence model
Step 2 of 4: 3-isopropylmalate dehydratase small subunit, gene leuD (A1S_0418), UniProt A3M1S9, EC 4.2.1.33
  (2R,3S)-3-isopropylmalate = (2S)-2-isopropylmalate [RHEA:32287]
  Evidence for the pathway: by sequence model
